COIL (coilin)
Signalling relations curated in SPIKE. Organism: Homo sapiens.

- Interacts with: TGS1 (IP) [PMID 16713569]; SMN1 (IP) [PMID 16713569]; MYO5B (IP) [PMID 16713569]; SART3 (IP) [PMID 16713569]; KAZN (Y2H) [PMID 16713569]; TAF9 (IP) [PMID 16713569]; TFCP2 (IP) [PMID 16713569]; PSME3 (IP) [PMID 16713569]; KALRN (IP) [PMID 16713569]; DNAJA3 (IP) [PMID 16713569]; NOLC1 (IP) [PMID 9679133, 16713569, 19381672]; KLC4 (IP) [PMID 16713569]; PICK1 (IP) [PMID 16713569]; FXR2 (IP) [PMID 16713569]; ATXN1 (IP) [PMID 16713569]; SNX6 (IP) [PMID 16713569]; NIF3L1 (IP) [PMID 16713569]; KLHL8 (IP) [PMID 16713569]; SCYL1 (IP) [PMID 16713569]; ACTN1 (IP) [PMID 16713569]; PRMT8 (IP) [PMID 16713569]; ACTN4 (IP) [PMID 16713569]; TSPYL2 (IP) [PMID 16713569]; KLHL42 (IP) [PMID 16713569]; ACTN2 (IP) [PMID 16713569]
- Interacts with: NUDT18 (Y2H) [PMID 16713569, 17145710]; C1QBP (IP) [PMID 16713569]; CCDC136 (Y2H) [PMID 16713569]; DHX16 (IP) [PMID 16713569]; ACTBL2 (Y2H) [PMID 16713569]; KPNA2 (Y2H) [PMID 16713569]; KPNA3 (IP) [PMID 16713569]; COIL (Y2H) [PMID 16713569]; COIL (Y2H) [PMID 16713569]; MAD1L1 (IP) [PMID 16713569]; PSMA1 (IP) [PMID 16713569]; HABP4 [PMID 19523114]; ZBTB25 (IP) [PMID 16713569]; PRMT1 (IP) [PMID 16713569]; ZNF277 (IP) [PMID 16713569]; ELOA2 (IP) [PMID 16713569]; CSNK2B (IP) [PMID 16713569]; LNX1 (IP) [PMID 16713569]; GCC1 (IP) [PMID 16713569]; PLEKHG4 (IP) [PMID 16713569]; CEP70 (Y2H) [PMID 16713569, 17145710]; PREPL (IP) [PMID 16713569]; FHL5 (IP) [PMID 16713569]; KLC2 (Y2H) [PMID 16713569, 17145710]; CEP76 (Y2H) [PMID 16713569, 17145710]
- Interacts with: NTAQ1 [PMID 16713569]; CCNE1 (IP) [PMID 16713569]; CDAN1 (Y2H) [PMID 16713569]; BYSL (IP) [PMID 16713569]; PELP1 [PMID 19928837]; CYB5R2 (Y2H) [PMID 17145710]